Organism: Mus musculus

Ligands in cell-cell communication lists:
Trh (Pro-thyrotropin-releasing hormone): listed by Baccin 2020, Cain 2020, CellChatDB v2, CellTalkDB, ConnectomeDB2025, LIANA mouse consensus, NeuronChatDB, NicheNet v1, OmniPath ligrecextra, Skelly 2018, Yuzwa 2016; TRH signalling; secreted signaling; KEGG: mmu04080; Neuropeptide; inferred from the human pair; stimulation; secreted ligand; curators' verdict: not expressed; PMID 2175902, 15117874, 9794253, 27515033
Agt (Angiotensinogen): listed by NicheNet v1; predicted
Anxa1 (Annexin A1): listed by NicheNet v1; predicted
App (Amyloid-beta precursor protein): listed by NicheNet v1; predicted
Avp (Vasopressin-neurophysin 2-copeptin): listed by NicheNet v1; predicted
Cck (Cholecystokinin): listed by NicheNet v1; predicted
Edn1 (Endothelin-1): listed by NicheNet v1; predicted
Edn2 (Endothelin-2): listed by NicheNet v1; predicted
Edn3 (Endothelin-3): listed by NicheNet v1; predicted
F2 (Prothrombin): listed by NicheNet v1; predicted
Gast (Gastrin): listed by NicheNet v1; predicted
Gcg (Pro-glucagon): listed by NicheNet v1; predicted
Ghrl (Appetite-regulating hormone): listed by NicheNet v1; predicted
Gnrh1 (Progonadoliberin-1): listed by NicheNet v1; predicted
Grp (Gastrin-releasing peptide): listed by NicheNet v1; predicted
Hcrt (Hypocretin neuropeptide precursor): listed by NicheNet v1; predicted
Kiss1 (Metastasis-suppressor KiSS-1): listed by NicheNet v1; predicted
Kng1 (Kininogen-1): listed by NicheNet v1; predicted
Nmb (Neuromedin-B): listed by NicheNet v1; predicted
Nms (Neuromedin-S): listed by NicheNet v1; predicted
Nmu (Neuromedin-U): listed by NicheNet v1; predicted
Npff (Pro-FMRFamide-related neuropeptide FF): listed by NicheNet v1; predicted
Nps (Neuropeptide S): listed by NicheNet v1; predicted
Nts (Neurotensin/neuromedin N): listed by NicheNet v1; predicted
Oxt (Oxytocin-neurophysin 1): listed by NicheNet v1; predicted
Pmch (Pro-MCH): listed by NicheNet v1; predicted
Prok1 (Prokineticin-1): listed by NicheNet v1; predicted
Prok2 (Prokineticin-2): listed by NicheNet v1; predicted
Qrfp (Orexigenic neuropeptide QRFP): listed by NicheNet v1; predicted
Saa1 (Serum amyloid A-1 protein): listed by NicheNet v1; predicted
Tac1 (Protachykinin-1): listed by NicheNet v1; predicted
Tac2: listed by NicheNet v1; predicted
Uts2 (Urotensin-2): listed by NicheNet v1; predicted
Uts2b (Urotensin-2B): listed by NicheNet v1; predicted
Xcl1 (Lymphotactin): listed by NicheNet v1; predicted

Receptor: Trhr
Protein name: Thyrotropin-releasing hormone receptor